MNXR163892: reaction in the MetaNetX namespace

Reaction: FMN-N5-oxide + NADH + H(+) = FMN + NAD(+) + H2O
Mass and charge balanced.
EC numbers: 1.14.14.22 (dibenzothiophene sulfone monooxygenase); 1.14.99.46 (pyrimidine monooxygenase)

The same reaction in each source database:
- KEGG R12539: FMN-N5-oxide + NADH <=> FMN + H2O + NAD+ + H+
